Caption: a | Positive growth signals activate cyclin-dependent kinases (CDKs) to phosphorylate and inactivate RB, whereas negative growth regulators (DNA damage and transforming growth factor-β (TGFβ)) augment CDK inhibitors. Inactivation of RB in the canonical pathway leads to E2F target gene transcription. b | Non-canonical RB functions are best defined by their ambivalence to CDK regulation. Signals that likely activate non-canonical RB include stresses that activate p38 MAPK phosphorylation and DNA damage that stimulates P300-associated factor (PCAF)-dependent acetylation and SET domain-containing protein 8 (SET8; also known as KMT5A) or SET and MYND domain-containing protein (SMYD)-dependent methylation. With the aid of recruitment factors (RFs), often transcription factor E2F1, RB is capable of maintaining genome stability by localizing to sites of DNA breaks and stimulating non-homologous end joining or homologous recombination repair in complex with the DNA binding proteins X-ray repair cross-complementing protein 5 (XRCC5), XRCC6 or transcription activator BRG1. RB also ensures fidelity of DNA replication and chromosome condensation through direct interactions with condensin II complexes and the indirect influence of cohesin recruitment. Lastly, RB recruits enhancer of zeste homologue 3 (EZH2) to trimethylate histone H3 lysine 27 (H3K27me3) and inhibit enhancers to control lineage commitment and to silence expression of repetitive sequences. Importantly, this diverse grouping of functions is facilitated by the association of RB with the genome over a much larger scale than proximal promoters. DP, dimeric partner.
Paper: Non-canonical functions of the RB protein in cancer. Frederick A. Dick, et al. Nat Rev Cancer. 2018 Jul;18(7):442-451. PMC6693677, F4
Pathway figure: Non-canonical functions of the RB protein in cancer
